POMT2: pathway-derived functional interactions
Reactome functional interaction network. Organism: Homo sapiens.

POMT2 acts on [catalysis] DAG1.
POMT2 is functionally linked, without direction, to [same complex] POMT1.